Robustifying Experimental Tracer Design for13C-Metabolic Flux Analysis
Robustifying Experimental Tracer Design for13C-Metabolic Flux Analysis. Martin Beyß, et al. Front Bioeng Biotechnol. 2021;9:685323. PMC8258161, F1

Metabolic network model of the central carbon metabolism of S. clavuligerus (simplified view). The model comprises 48 intracellular metabolites (bold) and 89 reactions (italic), grouped into 8 pathways (color-coded): glycolysis (emp), pentose phosphate pathway (ppp), tricarboxylic acid cycle (tca), anaplerosis (ana), urea cycle (urea), clavam biosynthesis pathway (clavam), uptake (upt) and lumped biosynthesis reaction for biomass (bm). The full model specification in FluxML format is found in .

Possible Homo sapiens genes, matched automatically to the figure's text: DAP, MAL, EMP1, GAL, ICA1, MPI, WIZ
